MNXR170257: rRNA small subunit pseudouridine methyltransferase Nep1

Reaction: pseudouridine(1191) in yeast 18S rRNA + S-adenosyl-L-methionine = N(1)-methylpseudouridine(1191) in yeast 18S rRNA + S-adenosyl-L-homocysteine
Not balanced or not checked.
Compounds:
- pseudouridine(1191) in yeast 18S rRNA (MNXM1090768; rheaG:13851)
- S-adenosyl-L-methionine (MNXM1363767; chebi:59789), C15H23N6O5S, charge 1, SMILES C[S+](CC[C@H]([NH3+])C(=O)[O-])C[C@H]1O[C@@H](N2C=NC3=C2N=CN=C3N)[C@H](O)[C@@H]1O
- N(1)-methylpseudouridine(1191) in yeast 18S rRNA (MNXM1090769; rheaG:13852)
- S-adenosyl-L-homocysteine (MNXM1102167; chebi:57856), C14H20N6O5S, charge 0, SMILES NC1=NC=NC2=C1N=CN2[C@@H]1O[C@H](CSCC[C@H]([NH3+])C(=O)[O-])[C@@H](O)[C@H]1O
EC numbers: 2.1.1.260 (rRNA small subunit pseudouridine methyltransferase Nep1)

The same reaction in each source database:
- Rhea 54308: pseudouridine(1191) in yeast 18S rRNA + S-adenosyl-L-methionine = N(1)-methylpseudouridine(1191) in yeast 18S rRNA + S-adenosyl-L-homocysteine + H(+)
